Glycerol degradation via glycerol kinase pathway in Bacillus cereus (strain AH820)

Class: Polyol metabolism

Sub-pathway: sn-glycerol 3-phosphate from glycerol
Step 1 of 1: Glycerol kinase, gene glpK (BCAH820_1106), UniProt B7JCV9, EC 2.7.1.30
  glycerol + ATP = sn-glycerol 3-phosphate + ADP + H(+) [RHEA:21644]
  Regulation: Activated by phosphorylation and inhibited by fructose 1,6-bisphosphate (FBP).
  Evidence for the pathway: by sequence model
